Left side:
- taurocholate (outside): CHEBI:36257; formula C26H44NO7S, charge -1; SMILES C[C@H](CCC(=O)NCCS(=O)(=O)[O-])[C@H]1CC[C@H]2[C@@H]3[C@H](O)C[C@@H]4C[C@H](O)CC[C@]4(C)[C@H]3C[C@H](O)[C@]12C
- 2-oxoglutarate [2-oxoglutarate(2−)] (inside): CHEBI:16810; formula C5H4O5, charge -2; SMILES O=C([O-])CCC(=O)C(=O)[O-]
Right side:
- taurocholate (inside): CHEBI:36257; formula C26H44NO7S, charge -1; SMILES C[C@H](CCC(=O)NCCS(=O)(=O)[O-])[C@H]1CC[C@H]2[C@@H]3[C@H](O)C[C@@H]4C[C@H](O)CC[C@]4(C)[C@H]3C[C@H](O)[C@]12C
- 2-oxoglutarate [2-oxoglutarate(2−)] (outside): CHEBI:16810; formula C5H4O5, charge -2; SMILES O=C([O-])CCC(=O)C(=O)[O-]
Reaction SMILES (left to right): [H][C@@]12C[C@H](O)CC[C@]1(C)[C@@]1([H])C[C@H](O)[C@@]3(C)[C@@]([H])(CC[C@]3([H])[C@H](C)CCC(=O)NCCS(=O)(=O)[O-])[C@]1([H])[C@H](O)C2.O=C([O-])CCC(=O)C(=O)[O-]>>[H][C@@]12C[C@H](O)CC[C@]1(C)[C@@]1([H])C[C@H](O)[C@@]3(C)[C@@]([H])(CC[C@]3([H])[C@H](C)CCC(=O)NCCS(=O)(=O)[O-])[C@]1([H])[C@H](O)C2.O=C([O-])CCC(=O)C(=O)[O-]
Status: approved, transport across a membrane, chemically balanced.

Enzymes curated in Swiss-Prot (7 proteins, 7 organisms):
- Homo sapiens (Human): SLC22A8, Organic anion transporter 3 (Q8TCC7; curator inference; PMID:11306713)
- Macaca fascicularis (Crab-eating macaque) (Cynomolgus monkey): SLC22A8, Organic anion transporter 3 (Q4W8A2; by similarity)
- Mus musculus (Mouse): Slc22a8, Organic anion transporter 3 (O88909; curator inference; PMID:12011098)
- Oryctolagus cuniculus (Rabbit): SLC22A8, Organic anion transporter 3 (Q8HY24; by similarity)
- Pongo abelii (Sumatran orangutan) (Pongo pygmaeus abelii): SLC22A8, Organic anion transporter 3 (Q5R9C4; by similarity)
- Rattus norvegicus (Rat): Slc22a8, Organic anion transporter 3 (Q9R1U7; by similarity)
- Sus scrofa (Pig): SLC22A8, Organic anion transporter 3 (Q70BM6; by similarity)

Literature: PMID:12011098

These participants make up RHEA:72547: taurocholate(out) + 2-oxoglutarate(in) = taurocholate(in) + 2-oxoglutarate(out)
